Data on one enzyme class from the literature (BRENDA) (part 3 of 9)
Function in Homo sapiens: physiological function remodeling of the actin cytoskeleton heavily relies on the regulation of RhoGTPases which have important and conserved roles in almost all its functions. Their activity is tightly regulated by three classes of molecules: guanine nucleotide exchange factors, GEFs, which exchange GDP for GTP hence activating in the hydrolysis of bound GTP to GDP thus contributing to inactivation, e.g. Dock 5, FARP2 (FRG), a Dbl family GEF specific for Rac1. And guanine dissociation inhibitors, GDIs, which sequester membrane-anchored GTPases into the cytosol and thus affect their distribution, localization and protein levels. In the mechanism driving invadosome assembly adhesive and soluble ligands act via transmembrane receptors that propagate signals to the cytoskeleton via small G proteins of the Rho family, assisted by tyrosine kinases and scaffold proteins to induce invadosome formation and rearrangements. Oncogene expression and cell-cell interactions may also trigger their assembly. Osteoclasts generated from the Rac double knockout mouse are devoid of podosomes and sealing zone, and show impaired bone resorption capacities. Rac1 and Rac2 have overlapping roles in podosome assembly and sealing zone-like structure formation by localizing Arp2/3 at podosome sites during osteoclastogenesis. Dock5 and Vav3 regulate Rac1 activation at distinct locations in osteoclasts and at different phases of the bone-resorption cycle [Spuul 2014]; physiological function remodeling of the actin cytoskeleton heavily relies on the regulation of RhoGTPases which have important and conserved roles in almost all its functions. Their activity is tightly regulated by three classes of molecules: guanine nucleotide exchange factors, GEFs, which exchange GDP for GTP hence activating in the hydrolysis of bound GTP to GDP thus contributing to inactivation, e.g. Fgd1 is the GEF mediating Cdc42 activation and subsequent podosome formation in TGFbeta-stimulated BAE cells. And guanine dissociation inhibitors, GDIs, which sequester membrane-anchored GTPases into the cytosol and thus affect their distribution, localization and protein levels. In the mechanism driving invadosome assembly adhesive and soluble ligands act via transmembrane receptors that propagate signals to the cytoskeleton via small G proteins of the Rho family, assisted by tyrosine kinases and scaffold proteins to induce invadosome formation and rearrangements. Oncogene expression and cell-cell interactions may also trigger their assembly. Essential role of Cdc42 in podosome formation, Cdc42 stands as a central player in the regulation of podosome dynamics as it orchestrates podosome actin polymerization via its canonical effector, WASp. When activated by a GEF, Cdc42 binds to WASp. This binding, together with phosphorylation of WASp on tyrosine, induces a dramatic conformational change. The hydrophobic core is disrupted, releasing the verprolin homology domain-cofilin homology domain-acidic region domain (VCA domain) and enabling its interaction with the Arp2/3 complex, thereby promoting actin nucleation. Constitutively active Cdc42 induces podosome formation in vascular smooth muscle cells [Spuul 2014]
Function in Homo sapiens: enzyme structure-activity analysis and Ras allosteric networks, detailed overview. The allosteric networks on Ras intimately link switch I and switch II to each other and to two other functionally important regions on the opposite side of the protein. Switch I is linked to helix 5 membrane-interacting residues at the back of the molecule, where Arg161 and Arg164 make salt bridges with the interswitch loop 3 residues Asp47 and Glu49. Switch II is normally disordered and disconnected from the network. When calcium and a negatively charged ligand bind, helix 3 shifts towards helix 4, and the entire switch II becomes ordered and linked to the Ca2+-binding pocket through an extensive water-mediated network [Knihtila 2019]; malfunction (knockdown of Rab13 blocks pterostilbene-induced mTOR inhibition and autophagy, whereas overexpression of the GTP-containing active form of Rab13 induces mTOR inhibition and autophagy in HUVECs. Upregulation of the active form of small GTPase Rab13 promotes macroautophagy in vascular endothelial cells. Knockdown of Grb2 suppresses pterostilbene or upregulation of the active form of Rab13-induced autophagy. Knockdown of Rab13 inhibits the digestion of cytoplasmic components in pterostilbene-treated HUVECs numerous autophagosome- or autolysosome-like vesicular structures) [Zhang 2017]; metabolism (an increasing number of Rab GTPases have been shown to play either critical or accessory roles in various stages of autophagy. Rab1, Rab4, Rab5, Rab11, Rab12, Rab17, Rab23, Rab26, Rab30 and Rab32 participate in autophagosome formation. Rab13 is required for pterostilbene-induced autophagy) [Zhang 2017]; physiological function (Macroautophagy (i.e. autophagy) a highly conserved intracellular process by which cytosolic components and damaged organelles are enclosed and degraded by a double membrane-bound structure, can be viewed as a continuous and dynamic membrane transport and fusion process. The GTP-bound active form of Rab13 promotes the interaction between Rab13 and growth factor receptor-bound protein 2 (Grb2). It promotes macroautophagy in vascular endothelial cells. Rab13 activates the downstream AMP-activated protein kinase (AMPK) and blocks mammalian target of rapamycin (mTOR) signaling by its functional interaction with Grb2 to regulate autophagy in HUVECs. Rab13 is a regulator of autophagy in VECs under nutrient-enriched conditions. Upregulation of the active form of Rab13 increases its interaction with Grb2, which is required to activate AMPK, leading to the inhibition of mTOR and subsequently inducing autophagy. Rab13 regulated autophagy by interacting with Grb2 in HUVECs) [Zhang 2017]
Function in Homo sapiens: murine ectopic ARF6Q67L mutant increases Matrigel invasion of human A-2058 melanoma cells in vitro. The pan-AKT inhibitor MK2206 and the pan-Class I PI3K inhibitor GSK-0941 both abrogate ARF6Q67L-dependent Matrigel invasion, demonstrating that PI3K signaling is necessary for ARF6-mediated invasion [Yoo 2019]; physiological function (the small GTPase ARf6 activates PI3K in melanoma to induce a prometastatic state. ARF6 activation accelerate metastasis and increases lung colonization from circulating melanoma cells, suggesting that the prometastatic function of ARF6 extends to late steps in metastasis. ARF6 is necessary and sufficient for activation of both PI3K and AKT, and PI3K and AKT are necessary for ARF6-mediated invasion. Critical role for ARF6 in multiple steps of the metastatic cascade. ARF6 activation increases metastatic disease burden, a role for ARF6 in proliferation or survival is also possible) [Yoo 2019]; GST-TBCD with or without ARL2 from HEK cells co-purifies with different combinations of tubulins in novel complexes. The TBCD-alpha-tubulin-beta-tubulin trimer is analyzed, overview [Francis 2017]; physiological function (ARL2 plays an essential role in the cellular actions of tubulin binding cofactor B (TBCD) but, rather than competing with the binding of beta-tubulin, facilitates it. The ARL2-TBCD interaction is critical for proper maintenance of microtubule densities in cells. The TBCD-ARL2-beta-tubulin trimer represents a functional complex whose activity is fundamental to microtubule dynamics. Correlation between the ability of ARL2 and ARL2 mutants to bind TBCD and to alter microtubule dynamics in a cell-based assay) [Francis 2017]
Expression in Homo sapiens: overexpression of any type of Rhebs (wild-type, constitutively active form, and dominant-negative form) does not affect the intact microtubule structure, and the vesicle-formed Rheb does not co-localize with the microtubule network [Lee 2013]; up-regulated (RhoB is the only member of the Rho subfamily of small GTPases, which is classified as an immediate early gene product. RhoB is up-regulated in response to growth factors as well as cytotoxic and genotoxic agents. Clostridial glucosylating toxins evoke pronounced RhoB expression, based on the inactivation of Rho/Ras proteins. Long lasting expression of RhoB in cultured cells upon activation of Rho proteins by the cytotoxic necrotizing factor 1 (CNF1) from Escherichia coli. Deamidase-deficient CNF1-C866S fails to activate the rhoB promoter, CNF1-C866S only faintly induces expression of rhoB mRNA and RhoB protein. Critical role of Rac1 in CNF1-induced RhoB expression, overview) [Huelsenbeck 2013]; knockdown of Rab isoform Rab2A induces fragmentation of the Golgi in HeLa-S3 cells, its phenotype is rescued by re-expression of its siRNA-resistant Rab construct alone, not by any of the other five Rab isozymes [Aizawa 2015]; down-regulated (hRAB37 is downregulated mainly by promoter hypermethylation in lung cancer cells) [Tsai 2014]; up-regulated (Rab13 is the most significantly upregulated gene in pterostilbene-treated human umbilical VECs (HUVECs)) [Zhang 2017]
Localisation in Homo sapiens: nucleus (RanGTP form, mediates termination of import and initiation of export) [Haberland 1999]; endocytic vesicle (Rab21 is predominantly localized to the early endocytic pathway, on vesicles containing early-endosomal antigen 1, transferrin receptor and internalized ligands) [Simpson 2004]; subcellular distribution of wild-type, T33N and Q78L mutant Rab21 [Simpson 2004]; plasma membrane [Paganini 2006, Ferri 2013, Spuul 2014]; cytoplasm (recombinant enzyme is expressed in cytoplasm of COS-7 cells) [Zou 2006]; cytoplasm when overexpressed in COS cells [Yuan 2005]; membrane [Carmona 2009, Lu 2009, Higashi 2009, Fueller 2008b]; cytoplasm [Fueller 2008a, Hsiao 2014, Zhang 2017]; membrane (only the membrane-localised form of RhoH is able to downregulate Rac1 efficiently) [Fueller 2008a]; endosome [Hayes 2009]; Golgi apparatus (GCC185 localizes to the Golgi by cooperative interaction with Rab6 GTPase) [Hayes 2009]; lamellipodium (human Mammarian enabled protein colocalizes with Rac1 in lamellipodia) [Higashi 2009]; endoplasmic reticulum [Zoppino 2010]; Golgi apparatus [Zoppino 2010, Aizawa 2015]; Golgi vesicle (Rab1b-labeled vesicles, distribute peripherally from the Golgi perinuclear area) [Zoppino 2010]; GFP-Rab1 localizes in autophagosomes marked with either RFP-light chain 3 or endogenous light chain 3 [Zoppino 2010]; enzyme Rheb does not co-localize with microtubules but interacts with unpolymerized free alphabeta-tubulin. And Rheb does not co-localize with the ordered microtubule structure in either interphase or mitotic phase [Lee 2013]; nucleus (the nuclear localization of Rad is important for its suppressive effect on NFkappaB) [Hsiao 2014]; Golgi apparatus (co-localization with effector protein GARI-L4) [Aizawa 2015]; secretory vesicle (colocalization with tissue inhibitor of metalloproteinase 1 (TIMP1)) [Tsai 2014]; invadopodium part of invadosomes, specialized plasma-membrane actin-based microdomains that combine adhesive properties with matrix degrading and/or mechanosensor activities [Spuul 2014]; conditions of podosome assembly, detailed overview [Spuul 2014]; podosome part of invadosomes, specialized plasma-membrane actin-based microdomains that combine adhesive properties with matrix degrading and/or mechanosensor activities [Spuul 2014]; autophagosome [Zhang 2017]; cell surface [Zhang 2017]; pterostilbene evokes redistribution of Rab13 from the cell surface and diffuse cytoplasmic location to exclusively cytoplasmic, punctuated autophagosomes as shown by Rab13 co-localization with LC3 in HUVECs [Zhang 2017]
Localisation in Homo sapiens: invadopodium [Yoo 2019]
Source tissue in Homo sapiens: brain [Sauvage 1991, Yu 2004, Kawato 2008, Zhang 2017, Francis 2017]; neutrophil [Illenberger 1998, Quilliam 1990]; platelet [Polakis 1991]; bladder (two isoforms of RASL11A transcript with different sizes of 1.6 and 1.2 kb) [Louro 2004]; colon (two isoforms of RASL11A transcript with different sizes of 1.6 and 1.2 kb) [Louro 2004]; the RASL11A transcript is ubiquitously expressed in human tissues, no expression in thymus and leukocytes [Louro 2004]; ovary (very weak expression of RASL11A) [Louro 2004]; prostate (adjacent, two isoforms of RASL11A transcript with different sizes of 1.6 and 1.2 kb, the abundance of the RASL11A transcript is diminished in prostate tumors in comparison to normal adjacent prostate tissue) [Louro 2004]; testis [Louro 2004]; testis (two isoforms of RASL11A transcript with different sizes of 1.6 and 1.2 kb) [Louro 2004]; lymphoblastoid cell line (B-EBV lymphoblastoid cell line) [Menasche 2003]; mutant Rab27a is isolated from patients with Griscelli syndrome type 2 [Menasche 2003]; hematopoietic cell (Rac2 is predominantly expressed in cells of the hematopoietic lineage) [Haeusler 2003]; Rac1 is ubiquitously expressed [Haeusler 2003]; Rac3 is ubiquitously expressed [Haeusler 2003]; ubiquitous expression pattern [Wennerberg 2004]; K-562 cell [Simpson 2004]; skeletal muscle [Yanuar 2005]; JURKAT cell [Paganini 2006, Fueller 2008a]; megakaryocyte (expression of Rap2C may be down-regulated diring the late phase of megakaryocyte differentiation and platelet formation) [Paganini 2006]; breast cancer cell (mRNA levels of RasL10B are down-regulated in all breast cancer cells tested (HBL100, MCF7, MDA-MB-468, MDA-MB-231 and MDA-MB-435. RasL10B) is a member of ras superfamily with tumor suppressor potential) [Zou 2006]; skeletal muscle (Rad GTPase is overexpressed in skeletal muscle of humans with type II diabetes) [Yanuar 2006]; HEK-293 cell [Li 2004, Li 2009]; osteoblast (Rho-mediated signaling in osteoblasts seems to introduce major biases to bone resorption) [Hirai 2007]; osteoclast [Hirai 2007, Spuul 2014]; skin fibroblast (proliferation of dermal fibroblasts is crucial for the maintenance of skin. Rac1 activates proliferation of normal fibroblasts through stimulation of c-myc phosphorylation without affecting ERK1/2 activity) [Nikolova 2007]; HeLa cell [Fu 2007a, Miyano 2007, Miyano 2006, Zoppino 2010, Aizawa 2015]; MCF-7 cell [Fu 2007a]; multiple myeloma cell [de Gorter 2008]; HUVEC cell (Vascular endothelial cadherin-mediated cell-cell adhesion is regulated by a Small GTPase, Rap1) [Burguete 2008]
Source tissue in Homo sapiens: salivary gland cell line (small Rho GTPases are important for acinus formation) [Crema 2006]; kidney (Ras is detected in glomerular cells, proximal convoluted tubule cells, distal convoluted tubule cells, cortical collecting tubule cells, medullar collecting duct cells, interstitial cells and subcapsular fibroblast. Ras plays a role in renal fibrosis) [Martinez-Salgado 2008]; A-549 cell [Dada 2007]; alveolar epithelium (human alveolar epithelial cell HAEC exposed to hypoxia, RhoA/ROCK activation is necessary for Na,K-ATPase endocytosis via a mechanism that requires mitochondrial reactive oxygen species) [Dada 2007]; brain (fetal) [Scapin 2006]; alveolar macrophage [Koziel 2008]; HUVEC cell [Carmona 2009, Zhang 2017]; umbilical vein endothelial cell [Carmona 2009]; PC-3 cell [Nie 2008, Lu 2009]; prostate cancer cell line [Nie 2008]; hematopoietic cell (RhoH is specifically expressed in hematopoietic cells) [Fueller 2008a]; RhoH is underexpressed in hairy cell leukaemia and acute myeloid leukaemia cells [Fueller 2008a]; T-lymphocyte (RhoH is expressed strongest in T-lymphocytes and acts as a positive regulatory factor for thymocyte selection and T-cell receptor signalling) [Fueller 2008a]; erythroleukemia cell [Lu 2009]; HT-29 cell [Lu 2009]; MDA-MB-231 cell [Lu 2009]; corneal epithelial cell [Yin 2008]; THCE cell [Yin 2008]; endothelial cell [Birukov 2009, Jeyaraj 2011, Ferri 2013, Spuul 2014]; glioblastoma cell [Higashi 2009]; HeLa-S3 cell [Higashi 2009]; U-251 MG cell [Higashi 2009]; U-373MG cell [Higashi 2009]; cardiac myocyte [Jeyaraj 2011]; hematopoietic cell [Jeyaraj 2011]; myocardium [Jeyaraj 2011]; smooth muscle cell (microvascular) [Jeyaraj 2011]; the enzyme expression is frequently lost in lung adenocarcinoma cells [Hsiao 2014]; NCI-H1299 cell [Hsiao 2014]; NCI-H838 cell [Hsiao 2014]; cardiomyocyte [Ferri 2013]; central nervous system [Ferri 2013]; heart [Ferri 2013]; hematopoietic cell (Rac2 is mainly present in the hematopoietic cells) [Ferri 2013]; leukocyte [Ferri 2013]; isozyme Rac1 is ubiquitous [Ferri 2013]; smooth muscle cell [Ferri 2013]; KB-3-1 cell [Shen 2012]; KB-CP.5 cell [Shen 2012]; CL1-5 cell [Tsai 2014]; lung cancer cell (lung cancer patients with metastasis and poor survival show low hRAB37 protein expression coinciding with low TIMP1 in tumours, hRAB37 is downregulated mainly by promoter hypermethylation in lung cancer cells and patients, low mRNA expression of hRAB37 gene is associated with tumour metastasis in lung cancer patients) [Tsai 2014]
Source tissue in Homo sapiens: dendritic cell [Spuul 2014]; macrophage [Spuul 2014]; myelomonocytic leukemia cell [Spuul 2014]; vascular smooth muscle cell [Spuul 2014]; vascular endothelial cell (HUVECs) [Zhang 2017]; A-2058 cell [Yoo 2019]; A-375 cell [Yoo 2019]; melanoma cell [Yoo 2019]; MeWo cell [Yoo 2019]; SK-MEL-2 cell [Yoo 2019]; WM-266-4 cell [Yoo 2019]
Post-translational modification in Homo sapiens: side-chain modification (contains a geranylgeranyl prenylation motif) [Wennerberg 2004]; lipoprotein (Wrch-1 undergoes posttranslational lipid modification) [Shutes 2006]; the CKIF motif in human RhoH is a target for the in vitro modification by farnesyl-transferase and geranylgeranyl-transferase [Fueller 2008a]; small GTPases are modified by isoprenylation of the cysteine of the CAAX box, cleavage of the AAX tripeptide, and methylation of the cysteine, isoprenylation and the endoproteolytic cleavage of the tripeptide of Rho GTPases are essential for YopT-induced cleavage, whereas carboxyl methylation is not required [Fueller 2008b]; lipoprotein (the C-terminus of RhoGTPases comprises, next to the hypervariable region, the CAAX-box to which a lipid anchor is attached allowing GTPase binding to membranes. RhoA, RhoB and RhoC differ in this posttranslational lipid modification which has consequences for their subcellular localization. The lipid anchor regulates the interaction with RhoGDIs and with regions within the plasma membrane (RhoA, RhoC) or endosomal vesicles (RhoB). RhoA and RhoC are geranylgeranylated, whereas RhoB has both a palmitoyl anchor and a farnesyl or geranylgeranyl group) [Schaefer 2014]; phosphoprotein (PKA- and PKG-mediated phosphorylation of RhoA on Ser188, which is located in the hypervariable C-terminus. This phosphorylation serves as a Rho-inactivating signal, as it promotes GDI binding and membrane dissociation and protects RhoA from proteolytic degradation. In addition, this phosphorylation interferes with RhoA binding to ROCK further underscoring a role of the C-terminus in effector interactions) [Schaefer 2014]; phosphoprotein (RhoC, but not RhoA, is phosphorylated on Ser73 in the alpha2-helix by the kinase Akt in SUM149 breast cancer cells54 although Ser73 is highly conserved among all 3 Rho-isoforms. Intriguingly, phosphorylation of RhoC is required for downstream signaling and invasiveness, which contrasts markedly with the inactivating phosphorylation at Ser188 in RhoA) [Schaefer 2014]; side-chain modification (wild type and activated RhoA is ubiquitylated on Lys6 and Lys7 in the beta1-strand by the E3 ubiquitin ligase Smurf1 resulting in local RhoA degradation) [Schaefer 2014]
Variants in Homo sapiens: identification of an N-terminal GAP domain [Vitale 1998]; N-terminal truncation (Kir/Gem peptide, C-terminal calmodulin-binding domain, high affinity for dansyl-calmodulin) [Fischer 1996]; W269G (Kir/Gem peptide, abolish affinity for dansyl-calmodulin) [Fischer 1996]; chimeras between RhoA/Cdc42 (residues 85-122 contain specific binding determinants for guanosine nucleotide activating protein, p190) [Li 1997]; D90A (RhoA, significant decrease in p190-mediated stimulation of GTPase activity) [Li 1997]; S88D (Cdc42, enhancement of GTP-hydrolysis) [Li 1997]; T35A (Rap1A, blocks abilitiy of Rap-GAP to stimulate GTP hydrolysis) [Quilliam 1990]; A152P (mutation dramatically affects both GTP and GDP nucleotide-binding activity of Rab27a, probably by disrupting protein folding) [Menasche 2003]; L130P (mutation dramatically affects both GTP and GDP nucleotide-binding activity of Rab27a, probably by disrupting protein folding) [Menasche 2003]; mutations in the Rab27a gene cause pigment as well as cytotoxic granule transport defects, accounting for the partial albinism and severe immune disorder characteristics of the Griscelli syndrome type 2 [Menasche 2003]; Q78L (constitutively GTP-bound, active mutant, mutant protein has GTP-binding activity but is inefficient in hydrolyzing GTP) [Menasche 2003]; W73G (mutant protein has GTP-binding activity but is inefficient in hydrolyzing GTP, in contrast to Q78L it neither interacts with the Rab27a effector melanophilin nor modifies melanosome distribution and cytotoxic granule exocytosis, mutation may increase switch flexibility and thus impair the dynamics of the conformational changes associated with each nucleotide binding) [Menasche 2003]; Q78L (mutant is defective in GTP hydrolysis, subcellular distribution) [Simpson 2004]; T33N (mutant enzyme is defective in GTP binding, cells expressing mutant Rab21 show defects in endocytosis of transferrin and epidermal growth factor and fail to effectively deliver the latter ligand to late endosomes and lysosomes for degradation, subcellular distribution) [Simpson 2004]; G169A (the mutation causes the Bardet-Biedl syndrome, the mutant protein is destabilized probably due to the weak affinity to guanine nucleotides) [Kobayashi 2009]; L170W (the mutation causes the Bardet-Biedl syndrome, the mutant protein is destabilized probably due to the weak affinity to guanine nucleotides) [Kobayashi 2009]; T31M (the mutation causes the Bardet-Biedl syndrome, the mutant protein is destabilized probably due to the weak affinity to guanine nucleotides) [Kobayashi 2009]

Enzyme: EC 3.6.5.2: small monomeric GTPase.

References:
[Sauvage 1991] Sauvage, C.; Rumigny, J.F.; Maitre, M. Purification and characterization of G proteins from human brain: modification of GTPase activity upon phosphorylation (1991), Mol. Cell. Biochem., 107, 65-77.
[Haberland 1999] Haberland, J.; Gerke, V. Conserved charged residues in the leucin-rich repeat domain of the Ran GTPase activating protein are required for Ran binding and GTPase activation (1999), Biochem. J., 343, 653-662.
[Illenberger 1998] Illenberger, D.; Schwald, F.; Pimmer, D.; Binder, W.; Maier, G.; Dietrich, A.; Gierschik, P. Stimulation of phospholipase C-beta2 by the Rho GTPases Cdc42Hs and Rac1 (1998), EMBO J., 17, 6241-6249.
[Vitale 1998] Vitale, N.; Moss, J.; Vaughan, M. Molecular characterization of the GTPase-activating domain of ADP-ribosylation factor domain protein 1 (ARD1) (1998), J. Biol. Chem., 273, 2553-2560.
[Polakis 1991] Polakis, P.G.; Rubinfeld, B.; Evans, T.; McCormick, F. Purification of a plasma membrane-associated GTPase-activating protein specific for rap1/Krec-1 from HL60 cells (1991), Proc. Natl. Acad. Sci. USA, 88, 239-243.
[Fischer 1996] Fischer, R.; Wei, Y.; Anagli, J.; Berchtold, M.W. Calmodulin binds to and inhibits GTP binding of the Ras-like GTPase Kir/Gem (1996), J. Biol. Chem., 271, 25067-25070.
[Li 1997] Li, R.; Zhang, B.; Zheng, Y. Structural determinants required for the interaction between Rho GTPase and the GTPase-activating domain p190 (1997), J. Biol. Chem., 272, 32830-32835.
[Quilliam 1990] Quilliam, L.A.; Der, C.J.; Clark, R.; O'Rourke, E.C.; Zhang, K.; McCormick, F.; Bokoch, G.M. Biochemical characterization of baculovirus-expressed rap1A/Krev-1 and its regulation by GTPase-activating proteins (1990), Mol. Cell. Biol., 10, 2901-2908.
[Louro 2004] Louro, R.; Nakaya, H.I.; Paquola, A.C.; Martins, E.A.; da Silva, A.M.; Verjovski-Almeida, S.; Reis, E.M. RASL11A, member of a novel small monomeric GTPase gene family, is down-regulated in prostate tumors (2004), Biochem. Biophys. Res. Commun., 316, 618-627.
[Menasche 2003] Menasche, G.; Feldmann, J.; Houdusse, A.; Desaymard, C.; Fischer, A.; Goud, B.; de Saint Basile, G. Biochemical and functional characterization of Rab27a mutations occurring in Griscelli syndrome patients (2003), Blood, 101, 2736-2742.
[Haeusler 2003] Haeusler, L.C.; Blumenstein, L.; Stege, P.; Dvorsky, R.; Ahmadian, M.R. Comparative functional analysis of the Rac GTPases (2003), FEBS Lett., 555, 556-560.
[Wennerberg 2004] Wennerberg, K.; Der, C.J. Rho-family GTPases: It's not only Rac and Rho (and I like it) (2004), J. Cell Sci., 117, 1301-1312.
[Simpson 2004] Simpson, J.C.; Griffiths, G.; Wessling-Resnick, M.; Fransen, J.A.; Bennett, H.; Jones, A.T. A role for the small GTPase Rab21 in the early endocytic pathway (2004), J. Cell Sci., 117, 6297-6311.
[Yu 2004] Yu, Y.; Chang, Y.; Li, S.; Hu, H.; Huang, Q.; Ding, J. Expression, purification, crystallization and preliminary structural characterization of the GTPase domain of human Rheb (2004), Acta Crystallogr. Sect. D, D60, 1883-1887.
[Yanuar 2005] Yanuar, A.; Sakurai, S.; Kitano, K.; Hakoshima, T. Expression, purification, crystallization and preliminary crystallographic analysis of human Rad GTPase (2005), Acta Crystallogr. Sect. F, F61, 978-980.
[Paganini 2006] Paganini, S.; Guidetti, G.F.; Catricala, S.; Trionfini, P.; Panelli, S.; Balduini, C.; Torti, M. Identification and biochemical characterization of Rap2C, a new member of the Rap family of small GTP-binding proteins (2006), Biochimie, 88, 285-295.
[Zou 2006] Zou, H.; Hu, L.; Li, J.; Zhan, S.; Cao, K. Cloning and characterization of a novel small monomeric GTPase, RasL10B, with tumor suppressor potential (2006), Biotechnol. Lett., 28, 1901-1908.
[Yanuar 2006] Yanuar, A.; Sakurai, S.; Kitano, K.; Hakoshima, T. Crystal structure of human Rad GTPase of the RGK-family (2006), Genes Cells, 11, 961-968.
[Shutes 2006] Shutes, A.; Berzat, A.C.; Chenette, E.J.; Cox, A.D.; Der, C.J. Biochemical analyses of the Wrch atypical Rho family GTPases (2006), Methods Enzymol., 406, 11-26.
[Yuan 2005] Yuan, J.; Shan, Y.; Chen, X.; Tang, W.; Luo, K.; Ni, J.; Wan, B.; Yu, L. Identification and characterization of RHEBL1, a novel member of Ras family, which activates transcriptional activities of NF-kappa B (2005), Mol. Biol. Rep., 32, 205-214.
[Li 2004] Li, Y.; Inoki, K.; Guan, K.L. Biochemical and functional characterizations of small GTPase Rheb and TSC2 GAP activity (2004), Mol. Cell. Biol., 24, 7965-7975.
[Hirai 2007] Hirai, F.; Nakayamada, S.; Okada, Y.; Saito, K.; Kurose, H.; Mogami, A.; Tanaka, Y. Small GTPase Rho signaling is involved in beta1 integrin-mediated up-regulation of intercellular adhesion molecule 1 and receptor activator of nuclear factor kappaB ligand on osteoblasts and osteoclast maturation (2007), Biochem. Biophys. Res. Commun., 356, 279-285.
[Nikolova 2007] Nikolova, E.; Mitev, V.; Zhelev, N.; Deroanne, C.F.; Poumay, Y. The small Rho GTPase Rac1 controls normal human dermal fibroblasts proliferation with phosphorylation of the oncoprotein c-myc (2007), Biochem. Biophys. Res. Commun., 359, 834-839.
[Fu 2007a] Fu, D.; van Dam, E.M.; Brymora, A.; Duggin, I.G.; Robinson, P.J.; Roufogalis, B.D. The small GTPases Rab5 and RalA regulate intracellular traffic of P-glycoprotein (2007), Biochim. Biophys. Acta, 1773, 1062-1072.
[Miyano 2007] Miyano, K.; Sumimoto, H. Role of the small GTPase Rac in p22phox-dependent NADPH oxidases (2007), Biochimie, 89, 1133-1144.
[de Gorter 2008] de Gorter, D.J.; Reijmers, R.M.; Beuling, E.A.; Naber, H.P.; Kuil, A.; Kersten, M.J.; Pals, S.T.; Spaargaren, M. The de Gorter, D.J.; Reijmers, R.M.; Beuling, E.A.; Naber, H.P.; Kuil, A.; Kersten, M.J.; Pals, S.T.; Spaargaren, M.: The small GTPase Ral mediates SDF-1-induced migration of B cells and multiple myeloma cells (2008), Blood, 111, 3364-3372.
[Burguete 2008] Burguete, A.S.; Fenn, T.D.; Brunger, A.T.; Pfeffer, S.R. Rab and Arl GTPase family members cooperate in the localization of the golgin GCC185 (2008), Cell, 132, 286-298.
[Crema 2006] Crema, V.O.; Hamassaki, D.E.; Santos, M.F. Small Rho GTPases are important for acinus formation in a human salivary gland cell line (2006), Cell Tissue Res., 325, 493-500.
[Martinez-Salgado 2008] Martinez-Salgado, C.; Rodriguez-Pena, A.B.; Lopez-Novoa, J.M. Involvement of small Ras GTPases and their effectors in chronic renal disease (2008), Cell. Mol. Life Sci., 65, 477-492.
[Miyano 2006] Miyano, K.; Ueno, N.; Takeya, R.; Sumimoto, H. Direct involvement of the small GTPase Rac in activation of the superoxide-producing NADPH oxidase Nox1 (2006), J. Biol. Chem., 281, 21857-21868.
[Kawato 2008] Kawato, M.; Shirakawa, R.; Kondo, H.; Higashi, T.; Ikeda, T.; Okawa, K.; Fukai, S.; Nureki, O.; Kita, T.; Horiuchi, H. Regulation of platelet dense granule secretion by the Ral GTPase-exocyst pathway (2008), J. Biol. Chem., 283, 166-174.
[Dada 2007] Dada, L.A.; Novoa, E.; Lecuona, E.; Sun, H.; Sznajder, J.I. Role of the small GTPase RhoA in the hypoxia-induced decrease of plasma membrane Na,K-ATPase in A549 cells (2007), J. Cell Sci., 120, 2214-2222.
[Scapin 2006] Scapin, S.M.; Carneiro, F.R.; Alves, A.C.; Medrano, F.J.; Guimaraes, B.G.; Zanchin, N.I. The crystal structure of the small GTPase Rab11b reveals critical differences relative to the Rab11a isoform (2006), J. Struct. Biol., 154, 260-268.
[Koziel 2008] Koziel, H. Rho GTPases in alveolar macrophage phagocytosis (2008), Methods Enzymol., 439, 303-313.
[Kobayashi 2009] Kobayashi, T.; Hori, Y.; Ueda, N.; Kajiho, H.; Muraoka, S.; Shima, F.; Kataoka, T.; Kontani, K.; Katada, T. Biochemical characterization of missense mutations in the Arf/Arl-family small GTPase Arl6 causing Bardet-Biedl syndrome (2009), Biochem. Biophys. Res. Commun., 381, 439-442.
[Li 2009] Li, H.; Ung, C.Y.; Ma, X.H.; Li, B.W.; Low, B.C.; Cao, Z.W.; Chen, Y.Z. Simulation of crosstalk between small GTPase RhoA and EGFR-ERK signaling pathway via MEKK1 (2009), Bioinformatics, 25, 358-364.
[Carmona 2009] Carmona, G.; Goettig, S.; Orlandi, A.; Scheele, J.; Baeuerle, T.; Jugold, M.; Kiessling, F.; Henschler, R.; Zeiher, A.M.; Dimmeler, S.; Chavakis, E. Role of the small GTPase Rap1 for integrin activity regulation in endothelial cells and angiogenesis (2009), Blood, 113, 488-497.
[Nie 2008] Nie, D.; Guo, Y.; Yang, D.; Tang, Y.; Chen, Y.; Wang, M.T.; Zacharek, A.; Qiao, Y.; Che, M.; Honn, K.V. Thromboxane A2 receptors in prostate carcinoma: expression and its role in regulating cell motility via small GTPase Rho (2008), Cancer Res., 68, 115-121.
[Fueller 2008a] Fueller, F.; Kubatzky, K.F. The small GTPase RhoH is an atypical regulator of haematopoietic cells (2008), Cell Commun. Signal., 6, 6-6.
[Lu 2009] Lu, Q.; Longo, F.M.; Zhou, H.; Massa, S.M.; Chen, Y.H. Signaling through Rho GTPase pathway as viable drug target (2009), Curr. Med. Chem., 16, 1355-1365.
[Yin 2008] Yin, J.; Lu, J.; Yu, F.S. Role of small GTPase Rho in regulating corneal epithelial wound healing (2008), Invest. Ophthalmol. Vis. Sci., 49, 900-909.
[Birukov 2009] Birukov, K.G. Small GTPases in mechanosensitive regulation of endothelial barrier (2009), Microvasc. Res., 77, 46-52.
[Hayes 2009] Hayes, G.L.; Brown, F.C.; Haas, A.K.; Nottingham, R.M.; Barr, F.A.; Pfeffer, S.R. Multiple Rab GTPase binding sites in GCC185 suggest a model for vesicle tethering at the trans-Golgi (2009), Mol. Biol. Cell, 20, 209-217.
[Higashi 2009] Higashi, M.; Ishikawa, C.; Yu, J.; Toyoda, A.; Kawana, H.; Kurokawa, K.; Matsuda, M.; Kitagawa, M.; Harigaya, K. Human Mena associates with Rac1 small GTPase in glioblastoma cell lines (2009), PLoS ONE, 4, e4765.
[Fueller 2008b] Fueller, F.; Schmidt, G. The polybasic region of Rho GTPases defines the cleavage by Yersinia enterocolitica outer protein T (YopT) (2008), Protein Sci., 17, 1456-1462.
[Jeyaraj 2011] Jeyaraj, S.C.; Unger, N.T.; Chotani, M.A. Rap1 GTPases: an emerging role in the cardiovasculature (2011), Life Sci., 88, 645-652.
[Zoppino 2010] Zoppino, F.C.; Militello, R.D.; Slavin, I.; Alvarez, C.; Colombo, M.I. Autophagosome formation depends on the small GTPase Rab1 and functional ER exit sites (2010), Traffic, 11, 1246-1261.
[Lee 2013] Lee, M.N.; Koh, A.; Park, D.; Jang, J.H.; Kwak, D.; Jeon, H.; Kim, J.; Choi, E.J.; Jeong, H.; Suh, P.G.; Ryu, S.H. Deacetylated alphabeta-tubulin acts as a positive regulator of Rheb GTPase through increasing its GTP-loading (2013), Cell. Signal., 25, 539-551.
[Hsiao 2014] Hsiao, B.Y.; Chang, T.K.; Wu, I.T.; Chen, M.Y. Rad GTPase inhibits the NFkappaB pathway through interacting with RelA/p65 to impede its DNA binding and target gene transactivation (2014), Cell. Signal., 26, 1437-1444.
[Huelsenbeck 2013] Huelsenbeck, S.C.; Roggenkamp, D.; May, M.; Huelsenbeck, J.; Brakebusch, C.; Rottner, K.; Ladwein, M.; Just, I.; Fritz, G.; Schmidt, G.; Genth, H. Expression and cytoprotective activity of the small GTPase RhoB induced by the Escherichia coli cytotoxic necrotizing factor 1 (2013), Int. J. Biochem. Cell Biol., 45, 1767-1775.
[Aizawa 2015] Aizawa, M.; Fukuda, M. Small GTPase Rab2B and its specific binding protein Golgi-associated Rab2B interactor-like 4 (GARI-L4) regulate Golgi morphology (2015), J. Biol. Chem., 290, 22250-22261.
[Ferri 2013] Ferri, N.; Contini, A.; Bernini, S.K.; Corsini, A. Role of small GTPase protein Rac1 in cardiovascular diseases: development of new selective pharmacological inhibitors (2013), J. Cardiovasc. Pharmacol., 62, 425-435.
[Shen 2012] Shen, D.W.; Pouliot, L.M.; Gillet, J.P.; Ma, W.; Johnson, A.C.; Hall, M.D.; Gottesman, M.M. The transcription factor GCF2 is an upstream repressor of the small GTPAse RhoA, regulating membrane protein trafficking, sensitivity to doxorubicin, and resistance to cisplatin (2012), Mol. Pharm., 9, 1822-1833.
[Tsai 2014] Tsai, C.H.; Cheng, H.C.; Wang, Y.S.; Lin, P.; Jen, J.; Kuo, I.Y.; Chang, Y.H.; Liao, P.C.; Chen, R.H.; Yuan, W.C.; Hsu, H.S.; Yang, M.H.; Hsu, M.T.; Wu, C.Y.; Wang, Y.C. Small GTPase Rab37 targets tissue inhibitor of metalloproteinase 1 for exocytosis and thus suppresses tumour metastasis (2014), Nat. Commun., 5, 4804.
[Schaefer 2014] Schaefer, A.; Reinhard, N.R.; Hordijk, P.L. Toward understanding RhoGTPase specificity: structure, function and local activation (2014), Small GTPases, 5, 6.
[Spuul 2014] Spuul, P.; Ciufici, P.; Veillat, V.; Leclercq, A.; Daubon, T.; Kramer, I.; Genot, E. Importance of RhoGTPases in formation, characteristics, and functions of invadosomes (2014), Small GTPases, 5, e28195.
[Knihtila 2019] Knihtila, R.; Volmar, A.Y.; Meilleur, F.; Mattos, C. Titration of ionizable groups in proteins using multiple neutron data sets from a single crystal application to the small GTPase Ras (2019), Acta Crystallogr. Sect. F, 75, 111-115 .
[Zhang 2017] Zhang, L.; Dai, F.; Cui, L.; Zhou, B.; Guo, Y. Up-regulation of the active form of small GTPase Rab13 promotes macroautophagy in vascular endothelial cells (2017), Biochim. Biophys. Acta, 1864, 613-624 .
[Yoo 2019] Yoo, J.; Brady, S.; Acosta-Alvarez, L.; Rogers, A.; Peng, J.; Sorensen, L.; Wolff, R.; Mleynek, T.; Shin, D.; Rich, C.; Kircher, D.; Bild, A.; Odelberg, S.; Li, D.; Holmen, S.; Grossmann, A. The small GTPase ARf6 activates PI3K in melanoma to induce a prometastatic state (2019), Cancer Res., 79, 2892-2908 .
[Francis 2017] Francis, J.W.; Newman, L.E.; Cunningham, L.A.; Kahn, R.A. A trimer consisting of the tubulin-specific chaperone D (TBCD), regulatory GTPase ARL2, and beta-tubulin is required for maintaining the microtubule network (2017), J. Biol. Chem., 292, 4336-4349 .